A compound

## Properties
* Formula: C3H7O6P
* Exact mass: 169.9980
* Mol weight: 170.06

The compound described above: Glyceraldehyde 3-phosphate
KEGG compound C00661

## Comment
* The name "Glyceraldehyde 3-phosphate" usually means D-Glyceraldehyde 3-phosphate.

## Cross-references
* CAS: 591-59-3
* PubChem: 3930
* ChEBI: 17138
* KNApSAcK: C00007285 C00007564
* NIKKAJI: J476.203G
